Target: HAUS2
Organism: Homo sapiens
Identifier: Q9NVX0
Protein name: HAUS augmin-like complex subunit 2

Regulation collected from pathway and interaction resources:
1. AR (Androgen receptor) regulates transcription of HAUS2 [HTRIdb; PMID 20610535]
2. Binding partners, no direction known: FXYD6 [HPRD, SPIKE; PMID 16169070, 17145710]; HAUS6 [HINT, IntAct; PMID 19369198, 25173975, 26496610, 36114186]

Intercellular roles and location: intracellular